Terpenoid biosynthesis in Clitopilus passeckerianus (Pleurotus passeckerianus)

Class: Secondary metabolite biosynthesis

Member: Geranylgeranyl pyrophosphate synthase, gene GGPS, UniProt A0A2L0VXR5, EC 2.5.1.-, 2.5.1.1, 2.5.1.29, 2.5.1.10
  isopentenyl diphosphate + dimethylallyl diphosphate = (2E)-geranyl diphosphate + diphosphate [RHEA:22408]
  isopentenyl diphosphate + (2E)-geranyl diphosphate = (2E,6E)-farnesyl diphosphate + diphosphate [RHEA:19361]
  isopentenyl diphosphate + (2E,6E)-farnesyl diphosphate = (2E,6E,10E)-geranylgeranyl diphosphate + diphosphate [RHEA:17653]
  Cofactors: Mg(2+)
  Function: Geranylgeranyl pyrophosphate synthase; part of the gene cluster that mediates the biosynthesis of pleuromutilin, a tricyclic diterpene showing antibacterial properties (PubMed:27143514, PubMed:29388775). The geranylgeranyl diphosphate (GGPP) synthase catalyzes the first step in pleuromutilin biosynthesis (PubMed:27143514, PubMed:29388775). GGPP is then substrate of the premutilin synthase (PS) to yield premutilin (PubMed:29388775). Premutilin synthase is a bifunctional enzyme composed of the fusion of a class II diterpene cyclase (DTC) and a class I diterpene synthase (DTS), with the corresponding domains and active sites containing characteristic aspartate-rich motifs. GGPP is first converted to mutildienyl-diphosphate (MPP) at the class II DTC site (PubMed:29388775). MPP is subsequently further cyclized at the class I DTS site, followed by a 1,5-hydride shift and addition of water prior to terminating deprotonation, to yield premutilin (PubMed:29388775). In addition to the aforementioned GGPP synthase and bifunctional diterpene synthase, the cluster also contains three cytochrome P450 monooxygenases, a short-chain alcohol dehydrogenase, and an acyltransferase, involved in the conversion of premutilin to pleuromutilin (PubMed:27143514, PubMed:29388775). The cytochrome P450 monooxygenases P450-1 and P450-2 hydroxylate premutilin at C-11 and C-3, respectively, producing 11-hydroxypremutilin and 3-hydroxypremutilin (By similarity). The combination of the actions of both ple5 and ple6 leads to the production of 3,11-dihydroxypremutilin (By similarity). The short chain dehydrogenase SDR further converts 3,11-dihydroxypremutilin into mutilin (By similarity). The acetyltransferase ATF then acetylates mutilin to produce 14-O-acetylmutilin (By similarity). Finally, the cytochrome P450 monooxygenase P450-3 catalyzes hydroxylation on the alpha position of the acetyl side chain of 14-O-acetylmutilin to yield pleuromutilin (By similarity).
  Evidence for the pathway: experimental (PMID:27143514, PMID:29388775)
Member: Bifunctional premutilin synthase, gene PS, UniProt A0A2L0VXR0, EC 5.5.1.-, 4.2.3.-
  Cofactors: Mg(2+)
  Function: Bifunctional premutilin synthase; part of the gene cluster that mediates the biosynthesis of pleuromutilin, a tricyclic diterpene showing antibacterial properties (PubMed:27143514, PubMed:29388775). The geranylgeranyl diphosphate (GGPP) synthase catalyzes the first step in pleuromutilin biosynthesis (PubMed:27143514, PubMed:29388775). GGPP is then substrate of the premutilin synthase (PS) to yield premutilin (PubMed:29388775). Premutilin synthase is a bifunctional enzyme composed of the fusion of a class II diterpene cyclase (DTC) and a class I diterpene synthase (DTS), with the corresponding domains and active sites containing characteristic aspartate-rich motifs. GGPP is first converted to mutildienyl-diphosphate (MPP) at the class II DTC site (PubMed:29388775). MPP is subsequently further cyclized at the class I DTS site, followed by a 1,5-hydride shift and addition of water prior to terminating deprotonation, to yield premutilin (PubMed:29388775). In addition to the aforementioned GGPP synthase and bifunctional diterpene synthase, the cluster also contains three cytochrome P450 monooxygenases, a short-chain alcohol dehydrogenase, and an acyltransferase, involved in the conversion of premutilin to pleuromutilin (PubMed:27143514, PubMed:29388775). The cytochrome P450 monooxygenases P450-1 and P450-2 hydroxylate premutilin at C-11 and C-3, respectively, producing 11-hydroxypremutilin and 3-hydroxypremutilin (By similarity). The combination of the actions of both ple5 and ple6 leads to the production of 3,11-dihydroxypremutilin (By similarity). The short chain dehydrogenase SDR further converts 3,11-dihydroxypremutilin into mutilin (By similarity). The acetyltransferase ATF then acetylates mutilin to produce 14-O-acetylmutilin (By similarity). Finally, the cytochrome P450 monooxygenase P450-3 catalyzes hydroxylation on the alpha position of the acetyl side chain of 14-O-acetylmutilin to yield pleuromutilin (By similarity).
  Evidence for the pathway: experimental (PMID:27143514, PMID:29388775)
